Model illustrating facilitation of mitochondrial protein import by the PINK1 kinase-driven E3 Ub ligase Parkin and lack thereof in PARK2/PINK1-linked Parkinson’s disease
The PINK1 kinase-driven ubiquitin ligase Parkin promotes mitochondrial protein import through the presequence pathway in living cells. M. Jacoupy, et al. Sci Rep. 2019;9:11829. PMC6694185, F6

Model illustrating facilitation of mitochondrial protein import by the PINK1 kinase-driven E3 Ub ligase Parkin and lack thereof in PARK2/PINK1-linked Parkinson’s disease. Under physiological reductions in mitochondrial protein import efficiency, the PINK1 kinase associates with the TOM complex and activates Parkin by phosphorylating S65 of Parkin and ubiquitin. By ubiquitylating receptor subunits of the TOM complex, Parkin facilitates the import of proteins targeted to mitochondria by the presequence pathway. The mitochondrial ubiquitylase USP30 antagonizes these effects. Mutations in PINK1 or PARK2 impair the system and its regulatory effect on mitochondrial protein import, contributing to the pathophysiology of autosomal recessive PD.
